Pathway figure: Mechanical Strain Regulates Osteoblast Proliferation through Integrin-Mediated ERK Activation
Paper: Mechanical Strain Regulates Osteoblast Proliferation through Integrin-Mediated ERK Activation. Yu-xian Yan, et al. PLoS One. 2012;7(4):e35709. PMC3335094, F3
Possible Homo sapiens genes, matched automatically to the figure's text: MPI, ELK1, GRB2, MOS, NF1, FLNA, SEA, ATF2, FAS, DAXX, MAX, MEF2C, CD14, TAB2, ECSIT, NLK
Possible Mus musculus genes, matched automatically to the figure's text: Mpi, pl, Grb2, Mos, Nf1, Flna, sea, thf, Fasl, Fas, Daxx, Max, Mef2c, Cd14, Tab2, Ecsit, Nlk

Caption: Mechanical strains of 2500 µε, once a day at 0.5 Hz, and a periodicity of 1 h/day for 3 days. Orange frame indicates changed genes. KEGG, Kyoto Encyclopedia of Genes and Genomes.
